Organism: Pseudomonas aeruginosa PAO1
Location: Extracellular
General function: protein secretion, protein secretion by the type III secretion system

Protein: Pcr2 (pcr2, PA1700); also called pcr2